GNA15 (guanine nucleotide binding protein (G protein), alpha 15 (Gq class))
Signalling relations curated in SPIKE. Organism: Homo sapiens.

- Member of: G-alpha (Q) (family); GNA (family)
- Interacts with: TTC1 (IP) [PMID 16189514]; CXCR2 (IP) [PMID 16189514]; F2R (IP) [PMID 16189514]; CXCR1 (IP) [PMID 16189514]; RGS2 (IP) [PMID 16189514]